PURB: innate immunity interactions
Curated in InnateDB. Organism: Homo sapiens.

- BMI1 physically associates with PURB (physical association). coimmunoprecipitation, epithelial cell, prostate gland, PMID 24457600
- RNF2 (RING1B) physically associates with PURB (physical association). coimmunoprecipitation, epithelial cell, prostate gland, PMID 24457600